8-Bromo Cyclic Adenosine Monophosphate (part 1 of 2)
Homo sapiens, Comparative Toxicogenomics Database, MeSH D015124

8-Bromo Cyclic Adenosine Monophosphate results in increased expression of mRNA:
- ABLIM2, ACAT2, ACE2, ADGRD1, ADGRG1, AHR, AIFM1, APBB1IP, ARHGEF4, ARMCX3, ARMCX4, ASNS, ATP4A, AVPI1, B4GALNT3, BANK1, BCAT1, BTBD9, CADM2, CALR, CAMK2N1, CAPN2, CAPN6, CARD14, CARS1, CASP9, CBR4, CCDC3, CCNA1, CD244, CD74, CD9, CDH6, CEBPG, CGA, CGN, CHP1, CIDEA, CLIC3, COLEC12, CPO, CRADD, CX3CL1, CXCL10, CXCL12, CYP11B1, CYP11B2, CYP17A1, CYP1B1, CYP21A2, CYP2E1, CYP51A1, CYP8B1, CYTH1, DAZ2, DBIL5P, DCAF12L1, DCBLD2, DGKB, DHCR24, DHCR7, DKK1, DNAH5, DNAJB7, DNAJB9, DNER, DOCK11, DOK5, DUSP1, DUSP16, EBP, ECHS1, EGFR, EGR1, ELP1, EPHX1, ERAP1, ETNPPL, FABP1, FADS1, FDFT1, FDX1, FGF9, FHL2, FOXR1, FRAS1, FZD10, GABRA4, GABRG1, GALR1, GCNA, GCSAM, GDF10, GDF15, GJA1, GJB2, GK, GLRX, GPX1, GRB10, HBG1, HMGA1, HMGCS1, HNF4G, HOXB9, HSD17B3, HSD17B7, HSD3B2, HSPA5, HSPH1, ICAM2, IDI1, IGF2BP2, IL18, IL1A, IL27RA, IL4, IL7R, INSIG1, INSM2, IRS1, ITPKB, JUND, KCND2, KCNE4, KCNQ1, KIF5C, KIRREL3, KLRC1, KLRC2, KLRC3, LAMB3, LAT2, LDLR, LIPC, LUM, MAGEB10, MAMDC2, MAN1A1, MC2R, MDH1, METRNL, MGST1, MICB, MMP10, MOB4, MOCOS, MPP3, MRAS, MSMO1 (PMID 22079614)
- MTSS1, MVD, MVK, MYC, MYOF, MYPN, NALF1, NANOS1, NECTIN3, NEK6, NGEF, NIBAN1, NLGN4Y, NR1I2, NR1I3, NR3C2, NR4A1, NR4A2, NR4A3, NRP1, NXN, OGT, OMG, OXGR1, PALM2AKAP2, PAPSS2, PATJ, PBX4, PMEPA1, PON3, POU3F1, PPFIBP1, PRKAR2B, PRKCA, PSAT1, PTGS1, PTH, PTP4A1, PTPRE, PTS, PZP, RABGAP1, RAN, RARG, RARRES2, RASSF6, RBP1, REPS2, RFX6, RGS16, RHOB, RILP, RIN3, RIPK3, RNF144B, ROBO2, RPH3AL, RSPO1, RYR3, SC5D, SCARB1, SCG2, SCGB1C1, SCRG1, SERPINA11, SERPINI1, SF1, SGMS1, SH3BP5, SLC22A11, SLC26A7, SLC27A2, SLC51A, SLC5A12, SLC5A7, SLC7A1, SLC9A1, SNCA, SOAT1, SOCS3, SOD1, SOX5, SPATA9, SPINK5, SPOCK2, SPRR1A, SPRR1B, SPRR3, SPRY2, SQLE, ST3GAL1, STX2, SULT4A1, SV2C, SYT12, SYT9, TAC1, TACC2, TAFA5, TENT5A, TESK1, TIPARP, TLCD3A, TNFAIP3, TNFRSF10A, TNFRSF12A, TNNT2, TPH2, TPMT, TRIB3, TRIM24, TRPA1, TTC9, TXLNGY, UGT2B17, USHBP1, UTS2, VDR, VEGFC, VGF, WDR17, WHRN, XBP1, LYVE1, ZBTB12, ZFP36L2, ZNF454, ZNF847P (PMID 22079614)
- ADAMTS6, ANKH, AREG, BDKRB1, BDKRB2, BMP6, BRINP1, CDON, CLGN, CMKLR1, CYP11A1, DUSP4, EGR2, ENOX1, ETV1, F2RL2, FER1L6, FGF10, FZD4, GALNT12, GAP43, GFPT2, GLIPR1, GREM2, GSTM4, HAS2, IER3, IGF1, IGFBP5, IL4R, INHBA, ISM1, ITGA2, JARID2, KCTD12, LGR4, LYPD1, MEDAG, MILR1, MMP16, MTMR4, NID2, NOTCH3, P4HA3, PALMD, PAPPA, PAQR5, PCDHB4, PCSK1, PDE1A, PDGFD, PEG10, PID1, PITPNC1, PLAT, PLCB1, PPP1R3C, PTHLH, RAB27B, RASD1, RIPOR2, SESN3, SFRP1, SGCD, SLC16A6, SLC2A12, SLC6A9, SMOC1, SMOX, SPON1, STC1, SVIL, TCF21, TFPI2, TMOD1, TMX4, TNC, TNFRSF19, TRIM2, TSHZ2, VEGFA, VMO1 (PMID 20147733)
- CYP19A1, HSD17B1, STAR (PMID 18815356)
- CXCL8, SGK1 (PMID 21056929)
- FBLN1, PRL (PMID 15774544)
- HSD17B2 (PMID 21273127)
- IGFBP1 (PMID 17065600)
- LHCGR (PMID 30951242)

8-Bromo Cyclic Adenosine Monophosphate results in decreased expression of mRNA:
- ABCC1, ABCD2, ABCG1, ABLIM1, ACP3, ADAMTS8, ADCY7, ADGRG2, ADRA2A, AGT, AGTR1, AKAP9, AKT1, ALB, ALDH1A1, ANGPTL1, ANKRD20A2P, AOPEP, APAF1, APC, APCDD1, AR, ARHGEF2, ARID5B, BMP4, BMP6, CABLES1, CABP7, CADM1, CALN1, CAPN15, CASP3, CCDC170, CCDC80, CCN3, CCN6, CCND2, CDH22, CDH4, CDK2, CDKN1A, CDX1, CHN1, CKMT2, CLDN1, CNIH3, CNR1, COL4A4, COL6A3, CORO2A, CPM, CRHBP, CTAGE1, CTNNA2, CTTNBP2, CUX2, CYCS, CYP27A1, CYP2F1, CYP3A5, CYP3A7, DACH2, DACT1, DGAT2, DHRS2, DLEU2, DNAJB3P, DUSP6, EMP2, EP300, ERF, ESR2, ESRRG, ETV5, FGF13, FLOT2, FN1, FZD7, GABBR2, GCK, GIMAP8, GNG2, GPR22, GPR37, GRB14, GRIN3A, GSTA2, GSTM2, HDAC3, HDAC5, HEY2, HLF, HPCA, HS3ST1, HSD11B2, HSD17B14, HSP90AA1, HSPA1A, HSPA8, ID1, IKZF1, IQGAP2, JAG1, KCNC2, KCNH6, KCTD12, KLHL5, L3MBTL3, LEF1, LGALS1, LHCGR, LINGO1, LMNB1, LRRC17, LSS, MAP3K8, MAPK10, MAPK3, MAPT, MCF2, MCF2L, MERTK, MIA2, MME, MOXD1, MRAP, MSRB3, MYB, MYH7B, MYLIP, N4BP2L1, NAP1L2, NAV3, NGF, NR1D1, NR1D2, NR1H2, NRCAM, NTF4, NUDT10, OSBP2, OSTF1, PCDH20, PDE2A, PDGFD, PDZRN3, PGM5, PHACTR3, PHAF1, PIK3R3 (PMID 22079614)
- PLA2R1, PPARA, PPM1H, PRMT7, PRSS23, PTGDR2, PTPRF, PTPRZ1, PXYLP1, PYGL, RAB25, RASIP1, RASSF5, RBMS3, RHBG, RHOBTB1, RHOU, RNASE8, ROR1, RORA, RORB, RRM2, RUNX1T1, RXRB, RXRG, SAMD3, SLC17A5, SLC27A4, SLC3A2, SLC7A11, SPP1, SREBF1, ST3GAL6, STARD3, STC2, STK17B, STRA6, STX3, SULT2A1, SYNE1, TEF, TGFB1I1, TGFBR2, TNFRSF19, TRIP10, UGT2B11, UGT2B7, UNC5B, UTY, VIPR1, VLDLR, WNT4, ZBTB18, ZBTB32, ZFP36L1, ZNF436 (PMID 22079614)
- EPG5, KRT34, KRTAP1-5, PSG4, PSG7, TBC1D2, VGLL3 (PMID 20147733)
- HSD3B1, IGFBP1, PRL (PMID 18815356)
- EZH2 (PMID 21903722)

8-Bromo Cyclic Adenosine Monophosphate results in increased expression of protein:
- IGFBP1, PRL (PMID 20147733)
- ABCA1 (PMID 17478430)
- HSD17B2 (PMID 18815356)
- STAR (PMID 34896276)
- TP53 (PMID 10642304)

8-Bromo Cyclic Adenosine Monophosphate results in decreased expression of protein:
- IGFBP1, PRL (PMID 18815356)
- CDH1 (PMID 32028606)
- EZH2 (PMID 21903722)
- PGR (PMID 23275455)

8-Bromo Cyclic Adenosine Monophosphate results in increased expression of:
- BAX, TP53 (PMID 11802967)

8-Bromo Cyclic Adenosine Monophosphate results in increased secretion of protein:
- IGFBP1, PRL (PMID 21273127)

8-Bromo Cyclic Adenosine Monophosphate results in decreased expression of:
- BCL2 (PMID 11802967)

8-Bromo Cyclic Adenosine Monophosphate results in increased activity of protein:
- CYP19A1 (PMID 10746939)

Interactions in context:
- 8-Bromo Cyclic Adenosine Monophosphate inhibits the reaction [anandamide results in decreased expression of ABCG2 mRNA] (PMID 30610963)
- [Dexamethasone co-treated with 8-Bromo Cyclic Adenosine Monophosphate co-treated with 1-Methyl-3-isobutylxanthine] results in increased expression of ADGRF5 mRNA (PMID 16997883)
- [Dexamethasone co-treated with 8-Bromo Cyclic Adenosine Monophosphate co-treated with 1-Methyl-3-isobutylxanthine] results in increased expression of AGR2 mRNA (PMID 16997883)
- [Dexamethasone co-treated with 8-Bromo Cyclic Adenosine Monophosphate co-treated with 1-Methyl-3-isobutylxanthine] results in increased expression of AKAP7 mRNA (PMID 16997883)
- [Dexamethasone co-treated with 8-Bromo Cyclic Adenosine Monophosphate co-treated with 1-Methyl-3-isobutylxanthine] results in increased expression of ANGPT1 mRNA (PMID 16997883)
- [Dexamethasone co-treated with 8-Bromo Cyclic Adenosine Monophosphate co-treated with 1-Methyl-3-isobutylxanthine] results in decreased expression of ANXA8 mRNA (PMID 16997883)
- [Medroxyprogesterone Acetate co-treated with 8-Bromo Cyclic Adenosine Monophosphate] results in increased expression of BAX protein (PMID 16709600)
- [Medroxyprogesterone Acetate co-treated with 8-Bromo Cyclic Adenosine Monophosphate] results in increased expression of BCL2L11 protein (PMID 16709600)
- [Medroxyprogesterone Acetate co-treated with 8-Bromo Cyclic Adenosine Monophosphate] results in increased expression of CAT mRNA (PMID 16709600)
- 8-Bromo Cyclic Adenosine Monophosphate inhibits the reaction [N-(2-cyclohexyloxy-4-nitrophenyl)methanesulfonamide inhibits the reaction [IL1A protein results in increased secretion of CCL2 protein]] (PMID 11230753)
- 8-Bromo Cyclic Adenosine Monophosphate inhibits the reaction [N-(2-cyclohexyloxy-4-nitrophenyl)methanesulfonamide inhibits the reaction [TNF protein results in increased secretion of CCL2 protein]] (PMID 11230753)
- [Dexamethasone co-treated with 8-Bromo Cyclic Adenosine Monophosphate co-treated with 1-Methyl-3-isobutylxanthine] results in decreased expression of CCL2 mRNA (PMID 16997883)
- [Dexamethasone co-treated with 8-Bromo Cyclic Adenosine Monophosphate co-treated with 1-Methyl-3-isobutylxanthine] results in increased expression of CEACAM6 mRNA (PMID 16997883)
- [Medroxyprogesterone Acetate co-treated with 8-Bromo Cyclic Adenosine Monophosphate] results in increased expression of CFLAR protein alternative form (PMID 16709600)
- [Dexamethasone co-treated with 8-Bromo Cyclic Adenosine Monophosphate co-treated with 1-Methyl-3-isobutylxanthine] results in increased expression of CLIC3 mRNA (PMID 16997883)
- [Dexamethasone co-treated with 8-Bromo Cyclic Adenosine Monophosphate co-treated with 1-Methyl-3-isobutylxanthine] results in decreased expression of COL15A1 mRNA (PMID 16997883)
- [Dexamethasone co-treated with 8-Bromo Cyclic Adenosine Monophosphate co-treated with 1-Methyl-3-isobutylxanthine] results in decreased expression of COL4A6 mRNA (PMID 16997883)
- [Dexamethasone co-treated with 8-Bromo Cyclic Adenosine Monophosphate co-treated with 1-Methyl-3-isobutylxanthine] results in decreased expression of COL7A1 mRNA (PMID 16997883)
- [Dexamethasone co-treated with 8-Bromo Cyclic Adenosine Monophosphate co-treated with 1-Methyl-3-isobutylxanthine] results in decreased expression of CST6 mRNA (PMID 16997883)
- daidzein inhibits the reaction [8-Bromo Cyclic Adenosine Monophosphate results in increased expression of CXCL8 mRNA] (PMID 21056929)
- Estradiol inhibits the reaction [8-Bromo Cyclic Adenosine Monophosphate results in increased expression of CXCL8 mRNA] (PMID 21056929)
- Genistein inhibits the reaction [8-Bromo Cyclic Adenosine Monophosphate results in increased expression of CXCL8 mRNA] (PMID 21056929)
- bifenthrin inhibits the reaction [8-Bromo Cyclic Adenosine Monophosphate results in increased expression of CYP11A1 mRNA] (PMID 34896276)
- Mitotane inhibits the reaction [8-Bromo Cyclic Adenosine Monophosphate results in increased expression of CYP11A1 mRNA] (PMID 22546480)
- bifenthrin inhibits the reaction [8-Bromo Cyclic Adenosine Monophosphate results in increased expression of CYP11B1 mRNA] (PMID 34896276)
- Mitotane affects the reaction [8-Bromo Cyclic Adenosine Monophosphate results in increased expression of CYP11B1 mRNA] (PMID 22546480)
- [4-nitro-3-phenylphenol co-treated with 8-Bromo Cyclic Adenosine Monophosphate] results in decreased expression of CYP17A1 protein (PMID 18336853)
- bifenthrin inhibits the reaction [8-Bromo Cyclic Adenosine Monophosphate results in increased expression of CYP17A1 mRNA] (PMID 34896276)
- Mitotane inhibits the reaction [8-Bromo Cyclic Adenosine Monophosphate results in increased expression of CYP17A1 mRNA] (PMID 22546480)
- bifenthrin inhibits the reaction [8-Bromo Cyclic Adenosine Monophosphate results in increased expression of CYP21A2 mRNA] (PMID 34896276)
- Mitotane inhibits the reaction [8-Bromo Cyclic Adenosine Monophosphate results in increased expression of CYP21A2 mRNA] (PMID 22546480)
- 7-propyl spirolactone inhibits the reaction [[Progesterone co-treated with 8-Bromo Cyclic Adenosine Monophosphate] results in increased expression of DHRS3 protein] (PMID 23275455)
- Aldosterone promotes the reaction [[Progesterone co-treated with 8-Bromo Cyclic Adenosine Monophosphate] results in increased expression of DHRS3 protein] (PMID 23275455)
- NR3C2 protein promotes the reaction [[Progesterone co-treated with 8-Bromo Cyclic Adenosine Monophosphate co-treated with Estradiol] results in increased expression of DHRS3 mRNA] (PMID 23275455)
- [Progesterone co-treated with 8-Bromo Cyclic Adenosine Monophosphate co-treated with Estradiol] results in increased expression of DHRS3 mRNA (PMID 23275455)
- [Progesterone co-treated with 8-Bromo Cyclic Adenosine Monophosphate] results in increased expression of DHRS3 protein (PMID 23275455)
- 8-Bromo Cyclic Adenosine Monophosphate results in increased expression of and results in increased activity of DIO2 protein (PMID 11425850)
- [Dexamethasone co-treated with 8-Bromo Cyclic Adenosine Monophosphate co-treated with 1-Methyl-3-isobutylxanthine] results in increased expression of EMP2 mRNA (PMID 16997883)
- [8-Bromo Cyclic Adenosine Monophosphate co-treated with Medroxyprogesterone Acetate] results in decreased expression of EZH2 mRNA (PMID 21903722)
- [8-Bromo Cyclic Adenosine Monophosphate co-treated with Medroxyprogesterone Acetate] results in decreased expression of EZH2 protein (PMID 21903722)
- EZH2 mutant form inhibits the reaction [[8-Bromo Cyclic Adenosine Monophosphate co-treated with Medroxyprogesterone Acetate] results in increased expression of IGFBP1 mRNA] (PMID 21903722)
- EZH2 mutant form inhibits the reaction [[8-Bromo Cyclic Adenosine Monophosphate co-treated with Medroxyprogesterone Acetate] results in increased expression of PRL mRNA] (PMID 21903722)
- [Medroxyprogesterone Acetate co-treated with 8-Bromo Cyclic Adenosine Monophosphate] results in increased expression of FASLG protein (PMID 16709600)
- NR3C2 protein promotes the reaction [[Progesterone co-treated with 8-Bromo Cyclic Adenosine Monophosphate co-treated with Estradiol] results in increased expression of FBXO32 mRNA] (PMID 23275455)
- [Progesterone co-treated with 8-Bromo Cyclic Adenosine Monophosphate co-treated with Estradiol] results in increased expression of FBXO32 mRNA (PMID 23275455)
- [Dexamethasone co-treated with 8-Bromo Cyclic Adenosine Monophosphate co-treated with 1-Methyl-3-isobutylxanthine] results in increased expression of FLOT1 mRNA (PMID 16997883)
- FOXO1 protein affects the reaction [[Medroxyprogesterone Acetate co-treated with 8-Bromo Cyclic Adenosine Monophosphate] results in decreased expression of FOXO3 mRNA] (PMID 16709600)
- FOXO1 protein affects the reaction [[Medroxyprogesterone Acetate co-treated with 8-Bromo Cyclic Adenosine Monophosphate] results in increased expression of SOD2 mRNA] (PMID 16709600)
- FOXO1 protein affects the reaction [[Medroxyprogesterone Acetate co-treated with 8-Bromo Cyclic Adenosine Monophosphate] results in increased secretion of IGFBP1 protein] (PMID 16709600)
- FOXO1 protein affects the reaction [[Medroxyprogesterone Acetate co-treated with 8-Bromo Cyclic Adenosine Monophosphate] results in increased secretion of PRL protein] (PMID 16709600)
- Hydrogen Peroxide inhibits the reaction [[Medroxyprogesterone Acetate co-treated with 8-Bromo Cyclic Adenosine Monophosphate] results in increased expression of FOXO1 mRNA] (PMID 16709600)
- Hydrogen Peroxide inhibits the reaction [[Medroxyprogesterone Acetate co-treated with 8-Bromo Cyclic Adenosine Monophosphate] results in increased expression of FOXO1 protein] (PMID 16709600)
- [Medroxyprogesterone Acetate co-treated with 8-Bromo Cyclic Adenosine Monophosphate] results in increased expression of FOXO1 mRNA (PMID 16709600)
- [Medroxyprogesterone Acetate co-treated with 8-Bromo Cyclic Adenosine Monophosphate] results in increased expression of FOXO1 protein (PMID 16709600)
- [Medroxyprogesterone Acetate co-treated with 8-Bromo Cyclic Adenosine Monophosphate] inhibits the reaction [Hydrogen Peroxide results in increased expression of FOXO3 mRNA] (PMID 16709600)
- [Medroxyprogesterone Acetate co-treated with 8-Bromo Cyclic Adenosine Monophosphate] inhibits the reaction [Hydrogen Peroxide results in increased expression of FOXO3 protein] (PMID 16709600)
- [Medroxyprogesterone Acetate co-treated with 8-Bromo Cyclic Adenosine Monophosphate] results in decreased expression of FOXO3 mRNA (PMID 16709600)
- [Medroxyprogesterone Acetate co-treated with 8-Bromo Cyclic Adenosine Monophosphate] results in increased expression of GADD45A mRNA (PMID 16709600)
- [Medroxyprogesterone Acetate co-treated with 8-Bromo Cyclic Adenosine Monophosphate] results in increased expression of GADD45A protein (PMID 16709600)
- NR3C1 protein inhibits the reaction [[Progesterone co-treated with 8-Bromo Cyclic Adenosine Monophosphate co-treated with Estradiol] results in decreased expression of GRIA1 mRNA] (PMID 23275455)
- NR3C2 protein promotes the reaction [[Progesterone co-treated with 8-Bromo Cyclic Adenosine Monophosphate co-treated with Estradiol] results in decreased expression of GRIA1 mRNA] (PMID 23275455)
- [Progesterone co-treated with 8-Bromo Cyclic Adenosine Monophosphate co-treated with Estradiol] results in decreased expression of GRIA1 mRNA (PMID 23275455)
- 4'-cyanobiphenyl-4-sulfonic acid (6-aminopyridin-2-yl)amide inhibits the reaction [[Progesterone co-treated with 8-Bromo Cyclic Adenosine Monophosphate] results in increased expression of HSD11B1 mRNA] (PMID 23275455)
- Hydrocortisone promotes the reaction [[Progesterone co-treated with 8-Bromo Cyclic Adenosine Monophosphate] results in increased expression of HSD11B1 mRNA] (PMID 23275455)
- [Medroxyprogesterone Acetate co-treated with 8-Bromo Cyclic Adenosine Monophosphate] results in increased expression of and results in increased activity of HSD11B1 protein (PMID 23275455)
- [Medroxyprogesterone Acetate co-treated with 8-Bromo Cyclic Adenosine Monophosphate] results in increased expression of HSD11B1 mRNA (PMID 23275455)
- [Progesterone co-treated with 8-Bromo Cyclic Adenosine Monophosphate co-treated with Estradiol] results in increased expression of HSD11B1 protein (PMID 23275455)
- [Progesterone co-treated with 8-Bromo Cyclic Adenosine Monophosphate] results in increased expression of HSD11B1 mRNA (PMID 23275455)
- [Medroxyprogesterone Acetate co-treated with 8-Bromo Cyclic Adenosine Monophosphate] results in increased expression of HSD11B2 protein (PMID 23275455)
- 8-Bromo Cyclic Adenosine Monophosphate promotes the reaction [bisphenol A results in decreased expression of HSD17B1 mRNA] (PMID 21273127)
- bisphenol A inhibits the reaction [8-Bromo Cyclic Adenosine Monophosphate results in increased expression of HSD17B2 mRNA] (PMID 21273127)
- [4-nitro-3-cresol co-treated with 8-Bromo Cyclic Adenosine Monophosphate] results in increased expression of HSD17B4 protein (PMID 18336853)
- [4-nitro-3-cresol co-treated with 8-Bromo Cyclic Adenosine Monophosphate] results in decreased expression of HSD3B2 protein (PMID 18336853)
- bifenthrin inhibits the reaction [8-Bromo Cyclic Adenosine Monophosphate results in increased expression of HSD3B2 mRNA] (PMID 34896276)
- Mitotane inhibits the reaction [8-Bromo Cyclic Adenosine Monophosphate results in increased expression of HSD3B2 mRNA] (PMID 22546480)
- 1-Butanol inhibits the reaction [8-Bromo Cyclic Adenosine Monophosphate results in increased expression of IGFBP1 mRNA] (PMID 17065600)
- 4'-cyanobiphenyl-4-sulfonic acid (6-aminopyridin-2-yl)amide inhibits the reaction [Progesterone promotes the reaction [8-Bromo Cyclic Adenosine Monophosphate results in increased expression of IGFBP1 mRNA]] (PMID 23275455)
- [8-Bromo Cyclic Adenosine Monophosphate co-treated with Medroxyprogesterone Acetate] results in increased expression of IGFBP1 mRNA (PMID 21903722)
- Dexamethasone promotes the reaction [8-Bromo Cyclic Adenosine Monophosphate results in increased expression of IGFBP1 mRNA] (PMID 23275455)
- Hydrocortisone promotes the reaction [Progesterone promotes the reaction [8-Bromo Cyclic Adenosine Monophosphate results in increased expression of IGFBP1 mRNA]] (PMID 23275455)
- [Medroxyprogesterone Acetate co-treated with 8-Bromo Cyclic Adenosine Monophosphate] results in increased secretion of IGFBP1 protein (PMID 16709600)
- PLD1 protein affects the reaction [8-Bromo Cyclic Adenosine Monophosphate results in increased expression of IGFBP1 mRNA] (PMID 17065600)
- Progesterone promotes the reaction [8-Bromo Cyclic Adenosine Monophosphate results in increased expression of IGFBP1 mRNA] (PMID 23275455)
- 8-Bromo Cyclic Adenosine Monophosphate promotes the reaction [IL1B protein results in increased expression of PTGS2 protein] (PMID 11112151)
- [Dexamethasone co-treated with 8-Bromo Cyclic Adenosine Monophosphate co-treated with 1-Methyl-3-isobutylxanthine] results in decreased expression of IL32 mRNA (PMID 16997883)
- [Dexamethasone co-treated with 8-Bromo Cyclic Adenosine Monophosphate co-treated with 1-Methyl-3-isobutylxanthine] results in decreased expression of IL6 mRNA (PMID 16997883)
- [Dexamethasone co-treated with 8-Bromo Cyclic Adenosine Monophosphate co-treated with 1-Methyl-3-isobutylxanthine] results in increased expression of KCTD12 mRNA (PMID 16997883)
- [Dexamethasone co-treated with 8-Bromo Cyclic Adenosine Monophosphate co-treated with 1-Methyl-3-isobutylxanthine] results in increased expression of LAMA3 mRNA (PMID 16997883)
- [Dexamethasone co-treated with 8-Bromo Cyclic Adenosine Monophosphate co-treated with 1-Methyl-3-isobutylxanthine] results in increased expression of LAMP3 mRNA (PMID 16997883)
- 2-(2-amino-3-methoxyphenyl)-4H-1-benzopyran-4-one inhibits the reaction [LEP protein inhibits the reaction [8-Bromo Cyclic Adenosine Monophosphate results in increased expression of STAR protein]] (PMID 19849856)
- LEP protein inhibits the reaction [8-Bromo Cyclic Adenosine Monophosphate results in increased chemical synthesis of Progesterone] (PMID 19849856)
